Citrobacter gillenii O12 O-antigen
KEGG glycan G11377
Also called: (Gal)1 (GlcNAc)2 (LRha2Ac)1 (*)2

Properties
- Composition: (Gal)1 (GlcNAc)2 (LRha2Ac)1 (*)2

Cross-references
- GlyTouCan: G17803YG
- JCGGDB: JCGG-STR017034

References
- Kubler-Kielb J et al. Structure of the O-specific polysaccharide isolated from the lipopolysaccharide of Citrobacter gillenii serotype O12a, 12b strain PCM 1544. Carbohydr Res 331:331-6 (2001) PMID:11383903
